A glycan

Properties:
  Mass: 1933.8
  Composition: (Gal)2 (GlcNAc)4 (LFuc)2 (Man)3

The glycan described above: (Gal)2 (GlcNAc)4 (LFuc)2 (Man)3
KEGG glycan G12025

Cross-references:
  CCSD
  GlyTouCan: G01489UZ
  JCGGDB: JCGG-STR015799
